Dopamine
Lithobates pipiens, Comparative Toxicogenomics Database, MeSH D004298

Effects on cell and tissue processes:
- Desipramine promotes the reaction [Dopamine results in increased membrane hyperpolarization], in Ganglia, Sympathetic, Neurons (PMID 6086877)
- Dopamine results in increased membrane hyperpolarization, in Ganglia, Sympathetic, Neurons (PMID 6086877)
- Erythrosine inhibits the reaction [Dopamine results in increased membrane hyperpolarization], in Ganglia, Sympathetic, Neurons (PMID 6086877)
